3-[(2-aminopentan-5-oylcarbamoyl)methyl]-3-hydroxybutanoate (cpd35935) in ModelSEED biochemistry

formula C11H16N2O8, charge -2, mass 304.256; SMILES [NH3+][C@H](CCCNC(=O)CC(O)(CC(=O)[O-])C(=O)[O-])C(=O)[O-]; InChIKey FFFKYGCGRTUBJH-KBUNVGBDSA-L

Synonyms: N5-[(S)-citryl]-D-ornithine; N(5)-[(S)-citryl]-D-ornithine; N5-citryl-D-ornithine

MetaCyc CPD-21047; ChEBI 142972

Formed in:
- ATP + Citrate + D-Ornithine <=> PPi + AMP + H+ + 3-[(2-aminopentan-5-oylcarbamoyl)methyl]-3-hydroxybutanoate (rxn42510, EC 6.3.2.ae)
Consumed in:
- ATP + Citrate + 3-[(2-aminopentan-5-oylcarbamoyl)methyl]-3-hydroxybutanoate <=> PPi + AMP + H+ + staphyloferrin A (rxn48321, EC 6.3.2.af)